enabled by nipblb Drer
GO-CAM causal activity model. Organism: Danio rerio.
Gene products: nipblb

Activities:
1. activity of nipblb [mutant phenotype: PMID 32323916]
   is causally upstream of or within regulation of hemopoiesis [mutant phenotype: PMID 32323916]